aminoacetaldehyde + NAD(+) + H2O = glycine + NADH + 2 H(+)
Rhea reaction RHEA:81191

Left side:
- aminoacetaldehyde [ammonioacetaldehyde]: CHEBI:58213; formula C2H6NO, charge 1; SMILES [NH3+]CC=O
- NAD(+) [NAD(1−)]: CHEBI:57540; formula C21H26N7O14P2, charge -1; SMILES NC(=O)c1ccc[n+]([C@@H]2O[C@H](COP(=O)([O-])OP(=O)([O-])OC[C@H]3O[C@@H](n4cnc5c(N)ncnc54)[C@H](O)[C@@H]3O)[C@@H](O)[C@H]2O)c1
- H2O [water]: CHEBI:15377; formula H2O, charge 0; SMILES O
Right side:
- glycine [glycine zwitterion]: CHEBI:57305; formula C2H5NO2, charge 0; SMILES [NH3+]CC(=O)[O-]
- NADH [NADH(2−)]: CHEBI:57945; formula C21H27N7O14P2, charge -2; SMILES NC(=O)C1=CN([C@@H]2O[C@H](COP(=O)([O-])OP(=O)([O-])OC[C@H]3O[C@@H](n4cnc5c(N)ncnc54)[C@H](O)[C@@H]3O)[C@@H](O)[C@H]2O)C=CC1
- 2 x H(+) [hydron]: CHEBI:15378; formula H, charge 1; SMILES [H+]
Reaction SMILES (left to right): [NH3+]CC=O.NC(=O)C1=CC=C[N+]([C@@H]2O[C@H](COP(=O)([O-])OP(=O)([O-])OC[C@H]3O[C@@H](N4C=NC5=C4N=CN=C5N)[C@H](O)[C@@H]3O)[C@@H](O)[C@H]2O)=C1.[H]O[H]>>[NH3+]CC(=O)[O-].NC(=O)C1=CN([C@@H]2O[C@H](COP(=O)([O-])OP(=O)([O-])OC[C@H]3O[C@@H](N4C=NC5=C4N=CN=C5N)[C@H](O)[C@@H]3O)[C@@H](O)[C@H]2O)C=CC1.[H+].[H+]
Status: approved, chemically balanced.
Gene Ontology function: GO:0004029 aldehyde dehydrogenase (NAD+) activity
Specific form of: an aldehyde + NAD(+) + H2O = a carboxylate + NADH + 2 H(+) (RHEA:16185)

Enzymes curated in Swiss-Prot (1 proteins, 1 organisms):
- Pseudomonas aeruginosa (strain ATCC 15692 / DSM 22644 / CIP 104116 / JCM 14847 / LMG 12228 / 1C / PRS 101 / PAO1): PA4189, Aminoacetaldehyde dehydrogenase (Q9HWJ2; experimental; PMID:36727473)

Literature: PMID:36727473
